Mechanisms of exogenous hormonal regulators altering sex expression in Cannabis sativa
Hermaphroditism in Cannabis sativa L.: Impacts, Inducers, and Industry Implications. Chaylen Douglas Richards, et al. Plants (Basel). 2026 Jun;15(11). PMC13258890, F2

Potential mechanisms of exogenous hormonal regulators altering sex expression in Cannabis sativa. Red upward arrows indicate overexpression or activation, whereas blue downward arrows indicate downregulation or inactivation. Black arrows denote the sequential progression of the pathway, blunt-ended lines represent antagonistic interactions, and dashed arrows indicate receptor binding. (a): Ethephon releases ethylene and activates ethylene-responsive signaling, thereby promoting female flower development. (b): Silver-based compounds inhibit ethylene perception through Ag+, suppressing ethylene signaling and promoting male flower formation. (c): Gibberellins (GAs) promote male flower formation through GA signaling, whereas ABA antagonizes this response
